MNXR156144: Endotoxin Synthesis phosphotransferase n C14 1

Reaction: Core oligosaccharide lipid A with 1' diphosphate (MNXM1092724) + 1,2-Diacyl-sn-glycerol (ditetradec-7-enoyl, n-C14:1) (MNXM4940) = Core oligosaccharide lipid A (MNXM47647) + 1,2-ditetradec-7-enoyl-sn-glycerol 3-phosphate (MNXM90512)
Not balanced or not checked.

The same reaction in each source database:
- BiGG EDTXSCOF141 (Endotoxin Synthesis phosphotransferase n C14 1): 1,2-Diacyl-sn-glycerol (ditetradec-7-enoyl, n-C14:1) + Core oligosaccharide lipid A with 1' diphosphate  C161H260N2O91P5 = Core oligosaccharide lipid A + 1,2-ditetradec-7-enoyl-sn-glycerol 3-phosphate
